Dual functions of EBF1 and its molecular regulatory network across multiple tumor types
Advances in Research on the B-Lineage Transcription Factor EBF1 in Solid Tumors. Qinghua Li, et al. Int J Mol Sci. 2025 Jun;26(11). PMC12154365, F6

Dual functions of EBF1 and its molecular regulatory network across multiple tumor types. (A) EBF1 promotes the malignant progression of osteosarcoma by activating the lncRNA FGD5-AS1 and forming the FGD5-AS1/miR-124-3p/G3BP2 axis, thereby relieving the suppression of G3BP2. (B) The tumor-suppressive lncRNA LINC00261 inhibits EBF1 expression, attenuating EBF1-mediated proliferation and migration of TC cells. (C) In glioma, EBF1 suppresses cell proliferation and tumor progression by activating Hey2 and Zfp423, but this tumor-suppressive effect can be blocked by Sox2. (D) The oncogenic lncRNA RP11-874J12.4 upregulates EBF1 expression by inhibiting miR-19a-5p, promoting proliferation, migration, and tumor growth in OSCC. (E) In CCA, EBF1 expression is downregulated due to promoter hypermethylation and oxidative stress, which promotes cell proliferation, migration, invasion, stem-like properties, and tumorigenic potential and enhances the ability to adapt to oxidative stress; the tumor-promoting effects resulting from EBF1 dysregulation may be mediated through the regulation of IL-6-related signaling pathways. (F) EBF1 suppresses malignant behavior in CC cells by activating FBN1 expression and enhances sensitivity to the chemotherapeutic agent cisplatin. (G) EBF1 may be involved in the tumorigenesis of LUSC by negatively regulating the oncogenic lncRNA CASC9

Possible Homo sapiens genes, matched automatically to the figure's text: FGD5-AS1, G3BP2, LINC00261, HEY2, SOX2, EBF1, FBN1, CASC9
